NEBL (Homo sapiens): relations recorded in Comparative Toxicogenomics Database
This database curates links between chemicals and genes. Its gene-to-gene pairs are inferred by rule, often only because both genes are linked to the same chemical, so the cited papers may not show a direct effect.

NEBL has its expression controlled by NOG [PMID 27188386].
NEBL is affected by 17alpha-ethynylestradiol [PMID 18936297]; 17beta-estradiol [PMID 20660070]; 17beta-hydroxy-5alpha-androstan-3-one [PMID 29581250]; 2-palmitoylglycerol [PMID 37199045]; 4,4'-sulfonyldiphenol [PMID 31601247]; Arsenic [PMID 25304211]; Enterolactone [PMID 19167446]; N(alpha)-methyl-L-tryptophan [PMID 31054353]; Resveratrol [PMID 19167446]; all-trans-retinoic acid [PMID 16249480]; aristolochic acid A [PMID 33212167]; benzo[a]pyrene [PMID 27901495]; bicalutamide [PMID 15638997]; butanal [PMID 26079696]; carbamazepine [PMID 25979313]; cisplatin [PMID 27392435]; cobalt dichloride [PMID 19376846]; coumestrol [PMID 19167446]; cyclosporin A [PMID 20106945, 27989131]; dorsomorphin [PMID 27188386]; doxorubicin [PMID 29803840]; entinostat [PMID 27188386]; flame retardant [PMID 27219277]; lead(0) [PMID 28903495]; melphalan [PMID 22363485].
NEBL is affected by methylarsonous acid [PMID 23487506]; methylmercury chloride [PMID 28001369]; nickel atom [PMID 24768652, 25583101]; p-chloromercuribenzoic acid [PMID 26272509, 27188386]; paracetamol [PMID 22230336, 29067470, 33387578]; progesterone [PMID 20660070]; silicon dioxide [PMID 25351596]; sodium arsenite [PMID 29301061]; sulforaphane [PMID 31838189]; sunitinib [PMID 31533062]; triclosan [PMID 30510588]; valproic acid [PMID 23179753, 25192806, 25979313, 26272509, 27188386, 28001369 and 1 more]; vorinostat [PMID 26272509, 27188386].